KIN: pathway-derived functional interactions
Reactome functional interaction network. Organism: Homo sapiens.

- KIN is acted on by [catalysis] METTL22.